S-adenosyl-L-methionine biosynthesis in Leptospira interrogans serogroup Icterohaemorrhagiae serovar Lai (strain 56601)

Class: Amino-acid biosynthesis

Sub-pathway: S-adenosyl-L-methionine from L-methionine
Step 1 of 1: S-adenosylmethionine synthase, gene metK (LA_2633), UniProt Q8CXS7, EC 2.5.1.6
  L-methionine + ATP + H2O = S-adenosyl-L-methionine + phosphate + diphosphate [RHEA:21080]
  Cofactors: Mg(2+), K(+)
  Location: Cytoplasm
  Function: Catalyzes the formation of S-adenosylmethionine (AdoMet) from methionine and ATP. The overall synthetic reaction is composed of two sequential steps, AdoMet formation and the subsequent tripolyphosphate hydrolysis which occurs prior to release of AdoMet from the enzyme.
  Evidence for the pathway: by sequence model
